Receptor: OPRM1
Organism: Homo sapiens
Protein name: Mu-type opioid receptor

Ligands in cell-cell communication lists:
1. PDYN (Proenkephalin-B): listed by Baccin 2019 (via LIANA), CellChatDB (via LIANA), CellChatDB v2, CellPhoneDB v5, CellTalkDB, Cellinker (via LIANA), ConnectomeDB2025, EMBRACE (via LIANA), Guide to Pharmacology (via LIANA), LIANA consensus, LRdb, NeuronChatDB, NicheNet v1, NicheNet v2, OmniPath ligrecextra, Pavlicev 2017, Ramilowski 2015, connectomeDB2020, iTALK; OPIOID signalling; secreted signaling; KEGG: hsa04080; Signaling by Opioid; ligand-receptor; Neuropeptide; secreted ligand; literature supported; stimulation; PMID 26198319, 32196115, 9686407, 9689128
2. PENK (Proenkephalin-A): listed by Baccin 2019 (via LIANA), CellChatDB (via LIANA), CellChatDB v2, CellPhoneDB v5, CellTalkDB, Cellinker (via LIANA), ConnectomeDB2025, EMBRACE (via LIANA), Guide to Pharmacology (via LIANA), LIANA consensus, LRdb, NeuronChatDB, NicheNet v1, NicheNet v2, OmniPath ligrecextra, Pavlicev 2017, Ramilowski 2015, connectomeDB2020, iTALK; OPIOID signalling; secreted signaling; KEGG: hsa04080; Signaling by Opioid; ligand-receptor; Neuropeptide; secreted ligand; literature supported; stimulation; PMID 26198319, 32196115, 9686407, 9689128, 15082510
3. POMC (Pro-opiomelanocortin): listed by Baccin 2019 (via LIANA), CellChatDB (via LIANA), CellChatDB v2, CellTalkDB, Cellinker (via LIANA), ConnectomeDB2025, EMBRACE (via LIANA), HPMR (via LIANA), LIANA consensus, LRdb, NicheNet v1, NicheNet v2, OmniPath ligrecextra, Pavlicev 2017, Ramilowski 2015, connectomeDB2020, iTALK; OPIOID signalling; secreted signaling; KEGG: hsa04080; secreted ligand; literature supported; stimulation; PMID 15464143, 39009835, 36638794, 29934561, 34724150
4. GNAI2 (Guanine nucleotide-binding protein G(i) subunit alpha-2): listed by CellTalkDB, Cellinker (via LIANA), EMBRACE (via LIANA), LIANA consensus, LRdb, OmniPath ligrecextra, Ramilowski 2015, connectomeDB2020, iTALK; plasma membrane ligand; literature supported; PMID 12068084
5. CALM1 (Calmodulin-1): listed by CellTalkDB, LIANA consensus, LRdb, NicheNet v1, OmniPath ligrecextra, iTALK; predicted; PMID 11457825, 11457836
6. PPBP (Platelet basic protein): listed by NicheNet v1, NicheNet v2; predicted
7. b-Endorphin (made or released through POMC): listed by CellChatDB v2, CellPhoneDB v5; OPIOID signalling; non-protein signaling; Signaling by Proopiomelanocortin; ligand-receptor; PMID 29934561, 34724150
8. (-)-Morphine: listed by MetaLinksDB; metabolite binding; score 999; metabolite activation
9. 2-Arachidonyl Glycerol ether: listed by MetaLinksDB; metabolite binding; score 205
10. AGT (Angiotensinogen): listed by NicheNet v1; predicted
11. ANXA1 (Annexin A1): listed by NicheNet v1; predicted
12. APLN (Apelin): listed by NicheNet v1; predicted
13. APP (Amyloid-beta precursor protein): listed by NicheNet v1; predicted
14. ARF1 (ADP-ribosylation factor 1): listed by NicheNet v1; predicted
15. Acetaldehyde: listed by MetaLinksDB; metabolite binding; score 322
16. Acetylcholine: listed by MetaLinksDB; metabolite activation; score 955
17. Adenosine: listed by MetaLinksDB; metabolite binding; score 949
18. Alfentanil: listed by MetaLinksDB; metabolite binding; score 987; metabolite activation
19. Amitriptyline: listed by MetaLinksDB; metabolite binding; score 896
20. Amoxapine: listed by MetaLinksDB; metabolite binding; score 214
21. Amphetamine: listed by MetaLinksDB; metabolite binding; score 597
22. Anandamide: listed by MetaLinksDB; metabolite binding; score 449
23. C3 (Complement C3): listed by NicheNet v1; predicted
24. C5 (Complement C5): listed by NicheNet v1; predicted
25. CCL19 (C-C motif chemokine 19): listed by NicheNet v1; predicted
26. CCL20 (C-C motif chemokine 20): listed by NicheNet v1; predicted
27. CCL21 (C-C motif chemokine 21): listed by NicheNet v1; predicted
28. CCL25 (C-C motif chemokine 25): listed by NicheNet v1; predicted
29. CCL27 (C-C motif chemokine 27): listed by NicheNet v1; predicted
30. CCL28 (C-C motif chemokine 28): listed by NicheNet v1; predicted
31. CCL5 (C-C motif chemokine 5): listed by NicheNet v1; predicted
32. CORT (Cortistatin): listed by NicheNet v1; predicted
33. CXCL10 (C-X-C motif chemokine 10): listed by NicheNet v1; predicted
34. CXCL11 (C-X-C motif chemokine 11): listed by NicheNet v1; predicted
35. CXCL12 (Stromal cell-derived factor 1): listed by NicheNet v1; predicted
36. CXCL13 (C-X-C motif chemokine 13): listed by NicheNet v1; predicted
37. CXCL16 (C-X-C motif chemokine 16): listed by NicheNet v1; predicted
38. CXCL2 (C-X-C motif chemokine 2): listed by NicheNet v1; predicted
39. CXCL3 (C-X-C motif chemokine 3): listed by NicheNet v1; predicted
40. CXCL5 (C-X-C motif chemokine 5): listed by NicheNet v1; predicted
41. CXCL6 (C-X-C motif chemokine 6): listed by NicheNet v1; predicted
42. CXCL9 (C-X-C motif chemokine 9): listed by NicheNet v1; predicted
43. Carvedilol: listed by MetaLinksDB; metabolite binding; score 274
44. Chloride ion: listed by MetaLinksDB; metabolite binding; score 984; metabolite activation
45. Chlorpromazine: listed by MetaLinksDB; metabolite binding; score 318
46. Ciprofloxacin: listed by MetaLinksDB; metabolite binding; score 282
47. Clenbuterol: listed by MetaLinksDB; metabolite binding; score 276
48. Cocaine: listed by MetaLinksDB; metabolite activation; score 991
49. Cyclohexylamine: listed by MetaLinksDB; metabolite binding; score 307
50. D-Mannose: listed by MetaLinksDB; metabolite binding; score 322
51. Desipramine: listed by MetaLinksDB; metabolite binding; score 388
52. Dopamine: listed by MetaLinksDB; metabolite binding; score 985
53. Ethanol: listed by MetaLinksDB; metabolite inhibition; score 976
54. FLNA (Filamin-A): listed by Cellinker (via LIANA)
55. GAL (Galanin peptides): listed by NicheNet v1; predicted
56. Glycine: listed by MetaLinksDB; metabolite binding; score 456
57. Guanosine diphosphate: listed by MetaLinksDB; metabolite binding; score 900
58. Guanosine triphosphate: listed by MetaLinksDB; metabolite binding; score 942
59. HEBP1 (Heme-binding protein 1): listed by NicheNet v1; predicted
60. Histamine: listed by MetaLinksDB; metabolite binding; score 949; metabolite activation
61. INSL5 (Insulin-like peptide INSL5): listed by NicheNet v1; predicted
62. KNG1 (Kininogen-1): listed by NicheNet v1; predicted
63. MG(0:0/20:4(5Z,8Z,11Z,14Z)/0:0): listed by MetaLinksDB; metabolite binding; score 922
64. Meperidine: listed by MetaLinksDB; metabolite binding; score 980; metabolite activation
65. NMS (Neuromedin-S): listed by NicheNet v1; predicted
66. NMU (Neuromedin-U): listed by NicheNet v1; predicted
67. NPB (Neuropeptide B): listed by NicheNet v1; predicted
68. NPW (Neuropeptide W): listed by NicheNet v1; predicted
69. NPY (Pro-neuropeptide Y): listed by NicheNet v1; predicted
70. Norepinephrine: listed by MetaLinksDB; metabolite binding; score 963
71. Nortriptyline: listed by MetaLinksDB; metabolite binding; score 286
72. Oxymetazoline: listed by MetaLinksDB; metabolite binding; score 270
73. PA(16:0/16:0): listed by MetaLinksDB; metabolite binding; score 322
74. PE(16:0/16:0): listed by MetaLinksDB; metabolite binding; score 322
75. PF4 (Platelet factor 4): listed by NicheNet v1; predicted
76. PMCH (Pro-MCH): listed by NicheNet v1; predicted
77. PNOC (Prepronociceptin): listed by NicheNet v1; predicted
78. PPY (Pancreatic polypeptide prohormone): listed by NicheNet v1; predicted
79. PYY (Peptide YY): listed by NicheNet v1; predicted
80. Palmitic acid: listed by MetaLinksDB; metabolite binding; score 567; metabolite activation
81. Polyoxyethylene 40 monostearate: listed by MetaLinksDB; metabolite binding; score 287
82. Prazosin: listed by MetaLinksDB; metabolite binding; score 867
83. Prostaglandin E1: listed by MetaLinksDB; metabolite binding; score 397
84. Prostaglandin E2: listed by MetaLinksDB; metabolite binding; score 928
85. RLN3 (Relaxin-3): listed by NicheNet v1; predicted
86. Retinal: listed by MetaLinksDB; metabolite binding; score 322
87. SAA1 (Serum amyloid A-1 protein): listed by NicheNet v1; predicted
88. SST (Somatostatin): listed by NicheNet v1; predicted
89. Serotonin: listed by MetaLinksDB; metabolite binding; score 948
90. Tamsulosin: listed by MetaLinksDB; metabolite binding; score 325
91. Thioproperazine: listed by MetaLinksDB; metabolite binding; score 275
92. Thymidine: listed by MetaLinksDB; metabolite binding; score 205
93. Trazodone: listed by MetaLinksDB; metabolite binding; score 209
94. Trehalose: listed by MetaLinksDB; metabolite binding; score 322
95. Valsartan: listed by MetaLinksDB; metabolite binding; score 417; metabolite activation
96. beta-Ionone: listed by MetaLinksDB; metabolite binding; score 322